Causal activity model. Organism: Mus musculus.

1. activity of Mir124a-1hg [PMID 28025992]
   is causally upstream of or within step 2 (neuron differentiation) [PMID 28025992]

2. neuron differentiation
   occurs in: inner ear [PMID 28025992]; neural stem cell [PMID 28025992]

3. activity of Mir124a-1hg [PMID 28025992]
   is causally upstream of or within step 4 (neuron projection development) [PMID 28025992]

4. neuron projection development
   occurs in: inner ear [PMID 28025992]; neural stem cell [PMID 28025992]

5. activity of Mir124a-1hg [PMID 28025992]
   is causally upstream of or within step 6 (gene expression) [PMID 28025992]

6. gene expression
   occurs in: inner ear [PMID 28025992]; neural stem cell [PMID 28025992]

Gene products: Mir124a-1hg

Model: Mir124a-1hg mouse PMID:28025992